One subsystem of Published model iRS605_fixed, a genome-scale metabolic model of an organism that the file does not name: 2 reactions.
The model file names no subsystems; reactions are grouped by the subsystem or pathway that their identifiers have in BiGG, VMH, KEGG or MetaCyc, so a group may be only a fragment of its pathway.

reaction | equation | compartment | EC | gene rule | PMID
formylmethionine deformylase | N-Formyl-L-methionine + H2O => Formate + L-Methionine | cytosol | 3.5.1.31 | - | -
3-hydroxyisobutyrate dehydrogenase | 3-Hydroxy-2-methylpropanoate + NAD+ => 2-Methyl-3-oxopropanoate + H+ + NADH | cytosol | - | - | -

Subsystem: Amino acids and related molecules